Reaction: UDPglucuronate + Luteolin 7-O-glucuronide <-> UDP + Luteolin 7-O-beta-D-diglucuronide (SABIO-RK)